ARRB1: innate immunity interactions
Curated in InnateDB. Organism: Homo sapiens.

- ARRB1 physically associates with GNMT (physical association). coimmunoprecipitation, epithelial cell, embryonic kidney cell line, PMID 21988832
- ARRB1 physically associates with GNMT (physical association). pull down, epithelial cell, embryonic kidney cell line, PMID 21988832